Organism: Homo sapiens

Receptors in cell-cell communication lists:
BMP15 (Bone morphogenetic protein 15): listed by OmniPath ligrecextra; inhibition
BMP2 (Bone morphogenetic protein 2): listed by OmniPath ligrecextra; inhibition; PMID 10657699, 19804412, 12700180, 15064755, 36642181
BMP4 (Bone morphogenetic protein 4): listed by OmniPath ligrecextra; inhibition; PMID 10657699, 11706034, 12700180
BMP5 (Bone morphogenetic protein 5): listed by OmniPath ligrecextra; inhibition; PMID 11580864
BMP6 (Bone morphogenetic protein 6): listed by OmniPath ligrecextra; inhibition
BMP7 (Bone morphogenetic protein 7): listed by OmniPath ligrecextra; inhibition; PMID 8570652, 12478285, 17145710
BMP8A (Bone morphogenetic protein 8A): listed by OmniPath ligrecextra; inhibition
BMP8B (Bone morphogenetic protein 8B): listed by OmniPath ligrecextra; inhibition
BMPR1A (Bone morphogenetic protein receptor type-1A): listed by NicheNet v2
BMPR1B (Bone morphogenetic protein receptor type-1B): listed by NicheNet v2
BMPR2 (Bone morphogenetic protein receptor type-2): listed by NicheNet v2
GDF5 (Growth/differentiation factor 5): listed by OmniPath ligrecextra; inhibition; PMID 19956691, 21976273
GDF6 (Growth/differentiation factor 6): listed by OmniPath ligrecextra; inhibition
GDF7 (Growth/differentiation factor 7): listed by OmniPath ligrecextra; inhibition

Ligand: NOG
Protein name: Noggin